Protein: Tp53 (tumor protein p53)
Species: Rattus norvegicus
Database: PhosphoSitePlus regulatory sites
Protein type: Activator; DNA-binding; Motility/polarity/chemotaxis; Nuclear receptor co-regulator; Transcription factor; Tumor suppressor
UniProt: P10361

Modified sites with a known effect (7):
- S15 phosphorylation: MSIELPLsQETFSCL | domain P53_TAD | function: protein stabilization; intracellular localization | process: apoptosis, induced | PMID 12534344; 32810137; 34529316; 35390676; 35917315
- K118 acetylation: FLQSGTAkSVMCTYS | domain P53 | function: molecular association, regulation | process: apoptosis, induced; transcription, induced | other binding: DNA (disrupted) | PMID 24096875
- K371 acetylation: SSYPKTKkGQSTSRH | function: activity, induced | process: cell cycle regulation; apoptosis, induced | PMID 18192848; 22981429
- S376 phosphorylation: TKKGQSTsRHKKPMI | function: activity, induced; activity, inhibited | process: apoptosis, inhibited | note: Tolfenamic acid decreased the apoptotic positive cellular rate from 11.91 to 7.47%; tolfenamic acid significantly increased the phosphorylation level of p53 at the Ser378 site andreduced the acetylation level at the Lys382 site site, suggesting that tolfenamic acid may reduce the activity of p53 | PMID 11574421; 35850611
- K379 acetylation: GQSTSRHkKPMIKKV | process: autophagy, induced | note: paraplegia | PMID 23055316
- K380 acetylation: QSTSRHKkPMIKKVG | function: activity, induced; activity, inhibited | process: apoptosis, induced; apoptosis, inhibited | note: Tolfenamic acid decreased the apoptotic positive cellular rate from 11.91 to 7.47%; tolfenamic acid significantly increased the phosphorylation level of p53 at the Ser378 site andreduced the acetylation level at the Lys382 site site, suggesting that tolfenamic acid may reduce the activity of p53 | PMID 18192848; 35850611
- S390 phosphorylation: IKKVGPDsD______ | process: apoptosis, induced | PMID 35917315
